# Chronic Alcoholic Hepatitis
Organism: Homo sapiens
Source: DisGeNet, disease

Members (5):
1. CCL5, CXCL8, STS, SULT1E1, TNF